Caption: Diagram of signaling pathways in a principal cell that have been exploited to bypass the VP/VP type 2 receptor (V2R) pathway, and induce apical membrane accumulation of AQP2. The three pathways shown are 1) calcitonin-receptor signaling via cAMP to induce AQP2 phosphorylation via PKA, and membrane accumulation of AQP2; 2) the cGMP-mediated pathway that is activated by phosphodiesterase (PDE5) inhibition using sildenafil (Viagra); AQP2 phosphorylation in this case occurs via PKG; and 3) statin-mediated actin cytoskeleton depolymerization that results in AQP2 membrane accumulation. By inactivating RhoA, simvastatin depolymerizes actin and inhibits AQP2 endocytosis, leading to plasma membrane accumulation. AC, adenylyl cyclase.
Paper: New insights into the dynamic regulation of water and acid-base balance by renal epithelial cells. Dennis Brown, et al. Am J Physiol Cell Physiol. 2012 May 15;302(10):C1421-C1433. PMC3362000, F2
Pathway figure: Diagram of signaling pathways in a principal cell that have been exploited to bypass the VP/VP type 2 receptor (V2R) pathway, and induce apical membrane accumulation of AQP2
